Organism: Dehalococcoides mccartyi (strain CBDB1)

Member: Triosephosphate isomerase, gene tpiA (cbdbA717), UniProt Q3ZXC5, EC 5.3.1.1
  D-glyceraldehyde 3-phosphate = dihydroxyacetone phosphate [RHEA:18585]
  Location: Cytoplasm
  Function: Involved in the gluconeogenesis. Catalyzes stereospecifically the conversion of dihydroxyacetone phosphate (DHAP) to D-glyceraldehyde-3-phosphate (G3P).
  Evidence for the pathway: by sequence model

Pathway: gluconeogenesis (carbohydrate biosynthesis) in Dehalococcoides mccartyi (strain CBDB1).
